Sex hormone-binding globulin (gene SHBG, UniProt P04278, HMDBP01623, locus 17p13-p12); also called ABP, SBP, SHBG, Sex steroid-binding protein, TeBG, Testis-specific androgen-binding protein, Testosterone-estradiol-binding globulin, Testosterone-estrogen-binding globulin

Organism: Homo sapiens
Type: enzyme
Location: Secreted
General function: Involved in androgen binding
Specific function: Functions as an androgen transport protein, but may also be involved in receptor mediated processes. Each dimer binds one molecule of steroid. Specific for 5-alpha-dihydrotestosterone, testosterone, and 17-beta-estradiol. Regulates the plasma metabolic clearance rate of steroid hormones by controlling their plasma concentration
Domains: Laminin_G_1 (PF00054)

Associated metabolites
2-Methoxyestrone (PMID 3617115); Estrone; Estradiol; Testosterone; Danazol

References
PMID 19159218, PMID 15489334, PMID 16335952, PMID 10391209, PMID 2587256, PMID 2608061, PMID 3569533, PMID 2956126, PMID 2956125, PMID 3702459, PMID 3542030, PMID 1400872, PMID 10675319, PMID 12065592, PMID 7714097